MNXR119933: reaction in the MetaNetX namespace

Reaction: gamma-L-glutamyl-[(S)-allyl]-L-cysteine + glycine = 2-(glutathion-S-yl)-propene + H2O
Mass and charge balanced.
EC numbers: 3.4.16

The same reaction in each source database:
- MetaCyc RXN-16195: 2-(glutathion-S-yl)-propene + H2O => gamma-L-glutamyl-[(S)-allyl]-L-cysteine + glycine
- ModelSEED rxn44962: H2O + 2-(glutathion-S-yl)-propene = Glycine + gamma-L-glutamyl-[(S)-allyl]-L-cysteine
